ERRFI1: innate immunity interactions
Curated in InnateDB. Organism: Homo sapiens.

ERRFI1 physically associates with GRB2 (physical association). coimmunoprecipitation, epithelial cell, embryonic kidney cell line, PMID 21988832